Equation: a ubiquinone + pyruvate + H2O = a ubiquinol + acetate + CO2
Left side:
- a ubiquinone: POLYMER:9565; formula C9H10O4(C5H8)n, charge (0)(0)n; polymer of CHEBI:16389
- pyruvate: CHEBI:15361; formula C3H3O3, charge -1; SMILES CC(=O)C(=O)[O-]
- H2O [water]: CHEBI:15377; formula H2O, charge 0; SMILES O
Right side:
- a ubiquinol: POLYMER:9566; formula C9H12O4(C5H8)n, charge (0)(0)n; polymer of CHEBI:17976
- acetate: CHEBI:30089; formula C2H3O2, charge -1; SMILES CC(=O)[O-]
- CO2 [carbon dioxide]: CHEBI:16526; formula CO2, charge 0; SMILES O=C=O
Status: approved, chemically balanced.

Enzymes curated in Swiss-Prot (1 proteins, 1 organisms):
- Escherichia coli (strain K12): poxB (P07003; experimental; PMID:18988747, PMID:2663858, PMID:3527254, PMID:365232, PMID:6286628, PMID:6752142, PMID:5336022)

Literature: PMID:8424670, PMID:6752142, PMID:2040613

Enzyme classification: EC 1.2.5.1, pyruvate dehydrogenase (quinone)
Gene Ontology function: GO:0052737 pyruvate dehydrogenase (quinone) activity
Cross-references: EcoCyc RXN-11496; MetaCyc RXN-11496
Rhea entry RHEA:27405.
